OR10G7: pathway-derived functional interactions
Reactome functional interaction network. Organism: Homo sapiens.

- OR10G7 is functionally linked, without direction, to [same complex, shared input] GNAL, GNB1, GNG13.